# References for The Pore-Forming β-Defensin (β-Defensin) Family (TC 1.C.85)

Colavita, I., E. Nigro, D. Sarnataro, O. Scudiero, V. Granata, A. Daniele, A. Zagari, A. Pessi, and F. Salvatore. (2015). Membrane protein 4F2/CD98 is a cell surface receptor involved in the internalization and trafficking of human β-Defensin 3 in epithelial cells. Chem Biol 22: 217-228.
da Silva, L.G., C.R.L. Costa-Júnior, C.A.S. Figueiredo-Júnior, T.C. Leal-Balbino, S. Crovella, D. Otranto, V.Q. Balbino, and F. Dantas-Torres. (2017). Canine β-defensin-1 (CBD1) gene as a possible marker for Leishmania infantum infection in dogs. Parasit Vectors 10: 199.
Hayashi, M.A., F.D. Nascimento, A. Kerkis, V. Oliveira, E.B. Oliveira, A. Pereira, G. Rádis-Baptista, H.B. Nader, T. Yamane, I. Kerkis, and I.L. Tersariol. (2008). Cytotoxic effects of crotamine are mediated through lysosomal membrane permeabilization. Toxicon 52: 508-517.
Hoover, D.M., K.R. Rajashankar, R. Blumenthal, A. Puri, J.J. Oppenheim, O. Chertov, and J. Lubkowski (2000). The structure of human β- defensin-2 shows evidence of higher order oligomerization. J. Biol. Chem. 275: 32911-32988.
Hoover, D.M., O. Chertov, and J. Lubkowski. (2001). The structure of human β- defensin-1: new insights into structural properties of β- defensins. J. Biol. Chem. 276: 39021-39026.
Huang, C., J.R. Morlighem, H. Zhou, &.#.2.0.1.;.P. Lima, P.B. Gomes, J. Cai, I. Lou, C.D. Pérez, S.M. Lee, and G. Rádis-Baptista. (2016). The Transcriptome of the Zoanthid Protopalythoa variabilis (Cnidaria, Anthozoa) Predicts a Basal Repertoire of Toxin-like and Venom-Auxiliary Polypeptides. Genome Biol Evol 8: 3045-3064.
Kerkis, A., I. Kerkis, G. Rádis-Baptista, E.B. Oliveira, A.M. Vianna-Morgante, L.V. Pereira, and T. Yamane. (2004). Crotamine is a novel cell-penetrating protein from the venom of rattlesnake Crotalus durissus terrificus. FASEB J. 18: 1407-1409.
Oguiura, N., M. Boni-Mitake, R. Affonso, and G. Zhang. (2011). In vitro antibacterial and hemolytic activities of crotamine, a small basic myotoxin from rattlesnake Crotalus durissus. J Antibiot (Tokyo) 64: 327-331.
Peigneur, S., D.J. Orts, A.R. Prieto da Silva, N. Oguiura, M. Boni-Mitake, E.B. de Oliveira, A.J. Zaharenko, J.C. de Freitas, and J. Tytgat. (2012). Crotamine pharmacology revisited: novel insights based on the inhibition of KV channels. Mol Pharmacol 82: 90-96.
Röhrl, J., D. Yang, J.J. Oppenheim, and T. Hehlgans. (2008). Identification and biological characterization of mouse β- defensin 14, the orthologue of human β- defensin 3. J. Biol. Chem. 283: 5414-5419.
Sass, V., U. Pag, A. Tossi, G. Bierbaum, and H.G. Sahl. (2008). Mode of action of human β-defensin 3 against Staphylococcus aureus and transcriptional analysis of responses to defensin challenge. Int. J. Med. Microbiol. 298: 619-633.
Shafee, T.M., F.T. Lay, M.D. Hulett, and M.A. Anderson. (2016). The Defensins Consist of Two Independent, Convergent Protein Superfamilies. Mol Biol Evol 33: 2345-2356.
Shafee, T.M., F.T. Lay, T.K. Phan, M.A. Anderson, and M.D. Hulett. (2017). Convergent evolution of defensin sequence, structure and function. Cell Mol Life Sci 74: 663-682.
Taylor, K., D.J. Clarke, B. McCullough, W. Chin, E. Seo, D. Yang, J. Oppenheim, D. Uhrin, J.R. Govan, D.J. Campopiano, D. MacMillan, P. Barran, and J.R. Dorin. (2008). Analysis and separation of residues important for the chemoattractant and antimicrobial activities of β- defensin 3. J. Biol. Chem. 283: 6631-6639.
van Damme, C.M., T. Willemse, A. van Dijk, H.P. Haagsman, and E.J. Veldhuizen. (2009). Altered cutaneous expression of β-defensins in dogs with atopic dermatitis. Mol Immunol 46: 2449-2455.
Zanich, A., J.C. Pascall, and R. Jones. (2003). Secreted epididymal glycoprotein 2D6 that binds to the sperm's plasma membrane is a member of the β- defensin superfamily of pore-forming glycopeptides. Biol. Reprod. 69: 1831-1842.
Zhang, K., H. Zhang, C. Gao, R. Chen, and C. Li. (2020). Antimicrobial Mechanism of pBD2 against. Molecules 25:.
Zhang, Y., Y. Zhao, H. Liu, W. Yu, F. Yang, W. Li, Z. Cao, and Y. Wu. (2018). Mouse β-Defensin 3, A Defensin Inhibitor of Both Its Endogenous and Exogenous Potassium Channels. Molecules 23:.